# soyasapogenol glucuronosyltransferase
EC 2.4.1.262
Class: Transferases > Glycosyltransferases > Hexosyltransferases
Systematic name: UDP-alpha-D-glucuronate:soyasapogenol 3-O-D-glucuronosyltransferase (configuration-inverting)
Also called: UGASGT; UDP-D-glucuronate:soyasapogenol 3-O-D-glucuronosyltransferase

## Reaction
UDP-alpha-D-glucuronate + soyasapogenol B = UDP + soyasapogenol B 3-O-beta-D-glucuronide

## Reactions in KEGG
UDP-glucuronate + Soyasapogenol B <=> UDP + Soyasapogenol B 3-O-D-glucuronide (R09636)

## Substrates
UDP-alpha-D-glucuronate; soyasapogenol B

## Products
UDP; soyasapogenol B 3-O-beta-D-glucuronide

## Comment
Requires a divalent ion, Mg2+ better than Mn2+, better than Ca2+. Also acts on soysapogenol A and E.

## History
EC 2.4.1.262 created 2011

## References
Kurosawa Y et al. UDP-glucuronic acid:soyasapogenol glucuronosyltransferase involved in saponin biosynthesis in germinating soybean seeds. Planta 215:620-9 (2002) PMID:12172845
